iEcHS_1320: Glutamate Metabolism
Organism: Escherichia coli HS
6 reactions and 10 genes.

1. Glutaminase, EC 6.3.5.2, 4.3.3.6, 6.3.5.5, 1.4.7.1, 6.3.5.4, 3.5.1.2, 6.3.4.2, 1.4.1.13, 3.5.1.38
   L-Glutamine + H2O => L-Glutamate + Ammonium  (periplasm)
   Genes: ansB

2. Glutamate Decarboxylase, EC 4.1.1.15
   L-Glutamate + H+ => 4-Aminobutanoate + CO2  (cytosol)
   Genes: gadB

3. Glutamate dehydrogenase (NADP), EC 1.4.1.13, 1.4.1.3, 1.4.1.4
   L-Glutamate + H2O + Nicotinamide adenine dinucleotide phosphate <=> 2-Oxoglutarate + H+ + Nicotinamide adenine dinucleotide phosphate - reduced + Ammonium  (cytosol)
   Genes: gdhA

4. Glutamate synthase (NADPH), EC 1.4.1.13
   2-Oxoglutarate + L-Glutamine + H+ + Nicotinamide adenine dinucleotide phosphate - reduced => 2 L-Glutamate + Nicotinamide adenine dinucleotide phosphate  (cytosol)
   Genes: gltB and gltD

5. Glutamine synthetase, EC 6.3.1.2
   ATP + L-Glutamate + Ammonium => ADP + L-Glutamine + H+ + Phosphate  (cytosol)
   Genes: glnA or puuA

6. Glutaminase, EC 6.3.5.2, 4.3.3.6, 6.3.5.5, 1.4.7.1, 6.3.5.4, 3.5.1.2, 6.3.4.2, 1.4.1.13, 3.5.1.38
   L-Glutamine + H2O => L-Glutamate + Ammonium  (cytosol)
   Genes: pabB or glsA1 or glsA2

Genes: gadB, gdhA, pabB, glsA1, glsA2, ansB, glnA, puuA, gltB, gltD